Vitamin B12
KEGG drug D00191
Also called: Nascobal (TN)

## Properties
Formula: C62H88CoN13O14PR

## Efficacy
Supplement (vitamin B12)

## Classification
Risk category of Japanese OTC drugs > Third-class OTC drugs > Inorganic and organic chemicals > Cyanocobalamin

## Comment
Same as: C05776

## Cross-references
PubChem: 7847259
ChEBI: 28911
